Zur regulon
Oceanicola batsensis HTCC2597, RegPrecise 3

Biological process: Zinc homeostasis
Effector: Zinc ion, (Zn2+)
Regulator family: FUR
Regulator locus tag: OB2597_14481
Regulog: Zur - Rhodobacterales
Regulator type: Transcription factor
Regulation mode: repressor
Size: 6 genes in 3 operons
Method: comparative genomics reconstruction; positions are relative to the first gene's start codon

Regulated operons:
Operon znuA
  Site: GCAATGTTATCTTATAACAGGAA at -30 (score 5.2)
  znuA (OB2597_14476): Zinc ABC transporter, periplasmic-binding protein ZnuA
Operon trxR-yciC
  Site: GTAACGTGATATCATAACCACAT at -116 (score 5)
  trxR (OB2597_20976): Thioredoxin reductase (EC 1.8.1.9)
  yciC (OB2597_20981): Putative zinc chaperone, COG0523 family
Operon zur-znuC-znuB
  Site: TTCCTGTTATAAGATAACATTGC at -55 (score 5.3)
  zur (OB2597_14481): Zinc uptake regulation protein Zur
  znuC (OB2597_14486): Zinc ABC transporter, ATP-binding protein ZnuC
  znuB (OB2597_14491): Zinc ABC transporter, inner membrane permease protein ZnuB
